Mefloquine
Rattus norvegicus, Comparative Toxicogenomics Database, MeSH D015767

Interactions in context:
- PTK2B protein results in increased susceptibility to Mefloquine (PMID 21241737)

Effects on cell and tissue processes:
- Mefloquine results in increased negative regulation of neuronal action potential, in Cerebral Cortex, Neurons, Cells, Cultured (PMID 29596924)
- Mefloquine inhibits the reaction [[Oxygen deficiency co-treated with Glucose deficiency] results in decreased plasma membrane organization], in CA1 Region, Hippocampal, Neurons (PMID 25966616)
- Mefloquine results in increased response to oxidative stress, in Cerebral Cortex, Neurons, Cells, Cultured (PMID 20562019)
